Reaction: ATP + D-Alanine + D-Methionine <-> ADP + Phosphate + D-Alanyl-D-methionine (SABIO-RK)

Enterococcus faecium: D-alanine---D-alanine ligase (EC 6.3.2.4), vanA (P25051). Source: Identification of vancomycin resistance protein VanA as a D-alanine:D-alanine ligase of altered substrate specificity (PMID 1998664).
  D-Methionine + ATP + D-Alanine => D-Alanyl-D-methionine + ADP + Phosphate; recombinant; pH 8.6; Km(D-Methionine) 0.009 M, concentration(D-Alanine) 0.005 M
  D-Methionine + ATP + D-Alanine => ADP + D-Alanyl-D-methionine + Phosphate; recombinant; pH 8.6; concentration(D-Methionine) 0.005 M, Km(D-Alanine) 0.0054 M